PTCH2: pathway-derived functional interactions
Reactome functional interaction network. Organism: Homo sapiens.

- PTCH2 is functionally linked, without direction, to [same complex, shared input] DHH, IHH, SHH.